Valine, leucine, and isoleucine metabolism in an organism that the file does not name
Subsystem of Published model iRS605_fixed, a genome-scale metabolic model of an organism that the file does not name. It holds 9 reactions.
The model file names no subsystems; reactions are grouped by the subsystem or pathway that their identifiers have in BiGG, VMH, KEGG or MetaCyc, so a group may be only a fragment of its pathway.

reaction | equation | compartment | EC | gene rule | PMID
ACLS: acetolactate synthase (Also catalyzes ACHBS) | H+ + 2 Pyruvate -> (S)-2-Acetolactate + CO2 | cytosol | 2.2.1.6 | - | -
DHAD1: dihydroxy-acid dehydratase (2,3-dihydroxy-3-methylbutanoate) | (R)-2,3-Dihydroxy-3-methylbutanoate -> 3-Methyl-2-oxobutanoate + H2O | cytosol | 4.2.1.9 | - | -
IPPS: 2-isopropylmalate synthase | 3-Methyl-2-oxobutanoate + Acetyl-CoA + H2O -> 3-Carboxy-3-hydroxy-4-methylpentanoate + CoA + H+ | cytosol | 2.3.3.13 | - | -
VALTA: valine transaminase | 2-Oxoglutarate + L-Valine <-> 3-Methyl-2-oxobutanoate + L-Glutamate | cytosol | 2.6.1.42, 2.6.1.6 | - | -
ILETA: isoleucine transaminase | 2-Oxoglutarate + L-Isoleucine <-> (S)-3-Methyl-2-oxopentanoate + L-Glutamate | cytosol | 2.6.1.42 | - | -
LEUTAi: leucine transaminase (irreversible) | 4-Methyl-2-oxopentanoate + L-Glutamate -> 2-Oxoglutarate + L-Leucine | cytosol | 2.6.1.42, 2.6.1.6, 2.6.1.67 | - | -
DHAD2: Dihydroxy-acid dehydratase (2,3-dihydroxy-3-methylpentanoate) | (R)-2,3-Dihydroxy-3-methylpentanoate -> (S)-3-Methyl-2-oxopentanoate + H2O | cytosol | 4.2.1.9 | - | -
THRD_L: L-threonine deaminase | L-Threonine -> 2-Oxobutanoate + Ammonium | cytosol | 4.3.1.19 | - | -
ACHBS: 2-aceto-2-hydroxybutanoate synthase | 2-Oxobutanoate + H+ + Pyruvate -> (S)-2-Aceto-2-hydroxybutanoate + CO2 | cytosol | 2.2.1.6 | - | -